SynGO synapse annotation of Lrrtm2
GO-CAM causal activity model. Organism: Rattus norvegicus.
Rationale: Fig. 6 LRRTM2 mediates excitatory postsynaptic differentiation Literal: "The antibody-coated beads induced robust clustering of YFP-LRRTMs at nonsynaptic sites (sites lacking VGLUT1 or VGAT) on the dendrites. Such artificial clustering of YFP-LRRTMs resulted in coclustering of the glutamatergic postsynaptic proteins NMDA receptor essential subunit NR1 (Figures 6A and 6B), PSD-95 family (Figures 6C). In contrast, artificial clustering of YFP-LRRTMs did not result in coclustering of the inhibitory postsynaptic protein gephyrin (Figures 6D)" 8/6/2017 Pim - Postsynaptic density is inferred form aggregation of both NR1 and PSD95 proteins, markers of synaptic densities.. Experimental description: Rat LRRTM2 for overexpression experiments was used Litaral form Supplemental Experimental Procedures "Cloning full-length LRRTMs Full length cDNAs for LRRTMs were made using RT-PCR from p11 rat brain total RNA."

Annotated activities:
1. activity of Lrrtm2 [cell-based assay, over expression analysis, wide-field fluorescence microscopy: PMID 19285470]
   part of: regulation of postsynaptic density assembly (occurs in brain) [PMID 19285470]
2. activity of Lrrtm2 [cell-based assay, over expression analysis, wide-field fluorescence microscopy: PMID 19285470]
   part of: regulation of postsynaptic density assembly (occurs in glutamatergic synapse (part of hippocampal formation)) [PMID 19285470]

Gene products: Lrrtm2